Pathway: GMP biosynthesis
Organism: Legionella pneumophila (strain Corby)

Class: Purine metabolism

Sub-pathway: GMP from XMP (L-Gln route)
Step 1 of 1: GMP synthase [glutamine-hydrolyzing], gene guaA (LPC_1156), UniProt A5ICM2, EC 6.3.5.2
  XMP + L-glutamine + ATP + H2O = GMP + L-glutamate + AMP + diphosphate + 2 H(+) [RHEA:11680]
  Function: Catalyzes the synthesis of GMP from XMP.
  Evidence for the pathway: by sequence model
